11 reactions in ModelSEED biochemistry, ordered through shared intermediates.

1. rxn01474 | 6-Phospho-2-dehydro-D-gluconate:NAD+ 2-oxidoreductase | NAD + 6-Phospho-D-gluconate <=> NADH + H+ + 6-Phospho-2-dehydro-D-gluconate | EC 1.1.1.43; dG'0 3.5 +/- 1.5 kcal/mol (dGPredictor)
2. rxn01475 | 6-phospho-D-gluconate:NADP+ 2-oxidoreductase | NADP + 6-Phospho-D-gluconate <=> NADPH + H+ + 6-Phospho-2-dehydro-D-gluconate | EC 1.1.1.43; dG'0 3.5 +/- 1.5 kcal/mol (dGPredictor)
3. rxn01921 | ATP:2-dehydro-D-gluconate 6-phosphate | ATP + 2-Dehydro-D-gluconate <=> ADP + H+ + 6-Phospho-2-dehydro-D-gluconate | EC 2.7.1.13; dG'0 -3.6 +/- 1.5 kcal/mol (dGPredictor)
4. rxn16890 | phosphogluconate dehydrogenase | 6-Phospho-D-gluconate + NAD-P-OR-NOP <=> H+ + 6-Phospho-2-dehydro-D-gluconate + NADH-P-OR-NOP | EC 1.1.1.43
5. rxn19778 | membrane-bound glucose dehydrogenase | beta-D-Glucose + Ubiquinones <=> Gluconolactone + Ubiquinols | EC 1.1.5.2
6. rxn01107 | D-Glucono-1,5-lactone lactonohydrolase | H2O + Gluconolactone => H+ + GLCN | EC 3.1.1.17; dG'0 -8.0 +/- 1.7 kcal/mol (dGPredictor)
7. rxn19795 | gluconate 2-dehydrogenase (acceptor) | GLCN + Acceptor <=> 2-Dehydro-D-gluconate + Donor-H2 | EC 1.1.99.3
8. rxn36726 | membrane-bound glucose dehydrogenase | beta-D-Glucose + Ubiquinone-8 => Gluconolactone + Ubiquinol-8 | EC 1.1.5.2
9. rxn36727 | membrane-bound glucose dehydrogenase | beta-D-Glucose + Ubiquinone-9 => Gluconolactone + ubiquinol(9) | EC 1.1.5.2
10. rxn36728 | membrane-bound glucose dehydrogenase | beta-D-Glucose + Ubidecarenone => Gluconolactone + ubiquinol(10) | EC 1.1.5.2
11. rxn47695 | unnamed reaction | D-Glucose [outside] + Ubiquinones [inside] <=> Gluconolactone [outside] + Ubiquinols [inside] | EC 1.1.5.2

These steps belong to the MetaCyc pathway glucose degradation (oxidative).
Classes: Sugar Acid Degradation; Sugar Degradation; Sugar Derivative Degradation; Carboxylate Degradation; Carbohydrate Degradation; Secondary Metabolite Degradation; Degradation/Utilization/Assimilation